Pathway figure: GRK-2 modulation of locomotion behaviors in C. elegans
Paper: G protein-coupled receptor kinase-2 (GRK-2) controls exploration through neuropeptide signaling in Caenorhabditis elegans. Kristen Davis, et al. PLoS Genet. 2023 Jan;19(1):e1010613. PMC9886303, F9
Candidate Caenorhabditis elegans genes, from OCR of the figure and alias matching: grk-2, egl-4, dop-3, flp-18, npr-1, flp-1

Caption: GRK-2 positively controls (A) crawling and swimming by acting in premotor interneurons in a manner that depends on the D2-like dopamine receptor DOP-3 [,] and (B) exploration by acting in ciliated neurons in an opposite way from EGL-4. We propose a model in which GRK-2 acts in multiple ciliated sensory neurons to positively control sensory perception and (1) inhibit the activity of the EGL-4 kinase in the same ciliated neurons, (2) negatively regulate the neuropeptide receptor NPR-1 in RMG interneurons in a cell-nonautonomous way (e.g. by regulating the level of secretion of an NPR-1 ligand), and (3) negatively control the levels of FLP-1 secretion from AVK interneurons. AVKs play critical roles in regulating locomotion by modulating motor neuron activity []. Since the ciliated neurons and AVK interneurons do not have direct connections, we propose that GRK-2 controls FLP-1 secretion from AVK interneurons in a cell-nonautonomous way through a neuromodulatory pathway. Proteins that positively regulate crawling, swimming, or exploration are shown in green and proteins that negatively regulate crawling, swimming, or exploration are shown in red. Dashed lines show indirect interactions. Created with BioRender.com.
